Automatic matches of the figure's words to Homo sapiens gene names (unchecked): FRK, RARG, CTNNB1, MRTFA, SUN2, SUN1, LBR, RHO

Caption: Force transmission and mechanotransduction from the extracellular matrix (ECM) to the nucleus. Schematic illustration of the various connections facilitating force transmission and mechanotransduction across the cell's plasma membrane and nuclear envelope. External forces are transmitted across the plasma membrane via integrins attached to ECM, or cadherins at cell-cell junctions. These forces induce a range of local cytoplasmic mechanotransduction pathways. Additionally, force propagation through the cytoskeleton to the LINC complex facilitates the activation of additional mechanotransduction pathways in the nucleus. Deformation of both plasma and nuclear membranes changes ion channel and nuclear pore complex (NPC) permeability facilitating import and export of various signaling molecules. Mechano-responses are indicated in gray with dashed arrows. It is not possible to include every putative mechanotransduction pathway in this figure and only those covered in this review are included.
Paper: Dynamic regulation of nuclear architecture and mechanics—a rheostatic role for the nucleus in tailoring cellular mechanosensitivity. Stephen D. Thorpe, et al. Nucleus. 2017;8(3):287-300. PMC5499908, F1
Pathway figure: Force transmission and mechanotransduction from the extracellular matrix (ECM) to the nucleus
